N-(3-oxo-dodecanoyl)-L-homoserine lactone (cpd17082) in ModelSEED biochemistry

formula C16H27NO4, charge 0; SMILES CCCCCCCCCC(=O)CC(=O)N[C@H]1CCOC1=O; InChIKey PHSRRHGYXQCRPU-AWEZNQCLSA-N

Synonyms: N-(3-oxododecanoyl)-L-homoserine lactone; AI-1-1 (P. aeruginosa); N-(3-Oxododecanoyl)homoserine lactone; PAI-1; autoinducer 1-1 (P. aeruginosa)

KEGG C11840; MetaCyc CPD-10783

Formed in:
- S-Adenosyl-L-methionine + 3-oxododecanoyl-acp <=> H+ + 5-Methylthioadenosine + ACP + N-(3-oxo-dodecanoyl)-L-homoserine lactone (rxn13855, EC 2.3.1.184)
Consumed in:
- H2O + N-(3-oxo-dodecanoyl)-L-homoserine lactone <=> H+ + 3-Oxododecanoate + homoserine lactone (rxn13797, EC 3.5.1.97)
- H2O + N-(3-oxo-dodecanoyl)-L-homoserine lactone => H+ + N-(3-oxododecanoyl)-L-homoserine (rxn17788, EC 3.1.1.81)
- H2O + N-(3-oxo-dodecanoyl)-L-homoserine lactone <=> 3-Oxododecanoate + L-Homoserine lactone (rxn45562)